A biochemical reaction

## Equation
ATP + alpha-D-Galactose <=> ADP + alpha-D-Galactose 1-phosphate

## Compounds
  ATP (C00002, C10H16N5O13P3)
  ADP (C00008, C10H15N5O10P2)
  alpha-D-Galactose 1-phosphate (C00446, C6H13O9P)
  alpha-D-Galactose (C00984, C6H12O6)

## Substrate-product pairs
  ATP / ADP (RC00002)
  alpha-D-Galactose 1-phosphate / alpha-D-Galactose (RC00078)

## Pathways
  Galactose metabolism (map00052)
  Amino sugar and nucleotide sugar metabolism (map00520)
  Metabolic pathways (map01100)
  Biosynthesis of nucleotide sugars (map01250)

## Modules
  UDP-Gal biosynthesis, Gal => UDP-Gal (M00554)
  Galactose degradation, Leloir pathway, galactose => alpha-D-glucose-1P (M00632)

Name of this reaction: ATP:alpha-D-galactose 1-phosphotransferase
KEGG reaction R01092

## Enzymes
  galactokinase (EC 2.7.1.6)

## Orthologs
  galactokinase (galK, GALK1, K00849): human GALK1, GALK2; budding yeast GAL1, GAL3; E. coli galK

## Cross-references
  RHEA: 13556
